Curated chemical-gene interactions, Comparative Toxicogenomics Database
Organism: Danio rerio

Interactions in context:
- the compound binds to and results in decreased activity of KCNH2 protein (PMID 14678746)

Compound: Droperidol (MeSH D004329)
